Organism: Homo sapiens

Regulation collected from pathway and interaction resources:
- PCNA (DNA sliding clamp PCNA) activates [this gene product] [BioGRID, HINT, SPIKE; PMID 20129063, 30301766, 30623174, 21220508]
- CDK1 (Cyclin-dependent kinase 1) acts on [this gene product] [PhosphoSite, iPTMnet; PMID 23478441, 25154416]
- ATM (Serine-protein kinase ATM) acts on [this gene product] [SPIKE; PMID 17525332]
- E2F1 (Transcription factor E2F1) activates [this gene product] [SPIKE; PMID 18213392]
- FBXO11 (F-box only protein 11) inhibits [this gene product] [SIGNOR; PMID 23478441]
- Signalling regulators without a cited paper, each acts on [this gene product]: CDK2 [HPRD, PhosphoSite, iPTMnet]
- AR (Androgen receptor) regulates transcription of [this gene product] [HTRIdb; PMID 20610535]
- E2F1 (Transcription factor E2F1) induces transcription of [this gene product] [ARACNe-GTEx, ENCODE-proximal, ExTRI, NTNU.Curated, TFactS, DoRothEA confidence A; PMID 18213392]
- E2F4 (Transcription factor E2F4) induces transcription of [this gene product] [ENCODE-proximal, ExTRI, NTNU.Curated, PAZAR, ReMap, DoRothEA confidence B; PMID 18213392]
- E2F5 (Transcription factor E2F5) induces transcription of [this gene product] [ExTRI, NTNU.Curated; PMID 18213392]
- E2F6 (Transcription factor E2F6) induces transcription of [this gene product] [ExTRI, NTNU.Curated; PMID 18213392]
- hsa-miR-192-5p targets the mRNA of [this gene product] [miRTarBase; PMID 19074876]
- hsa-miR-30a-5p targets the mRNA of [this gene product] [miRTarBase; PMID 22287560]
- hsa-miR-96 targets the mRNA of [this gene product] [miRTarBase; PMID 38133379]
- Phosphorylation at Ser428 by CDK2 [HPRD, PhosphoSite]
- Phosphorylation at Thr429 by CDK2 [PhosphoSite]
- Phosphorylation at Thr464 by CDK1 [PhosphoSite]; CDK2 [PhosphoSite]
- Binding partners, no direction known: CDT1 [BioGRID, ELM, HINT, LMPID; PMID 24906324, 16861906, 21930785, 26272819]; CUL4A+DDB1+RBX1 [SPIKE; PMID 16949367]; CUL4B [HINT, SPIKE; PMID 17041588, 24962565, 26496610, 31973889, 33961781, 17145710]; DDB1 [HINT, HPRD, IntAct, SPIKE; PMID 16949367, 17041588, 29424068, 33961781, 35271311, 16964240, 17145710]

Intercellular roles and location: intracellular

Target: DTL
Identifier: Q9NZJ0
Protein name: Denticleless protein homolog